Pathway figure: Role and function of FOXM1 in pulmonary fibrosis
Paper: FOXM1: Functional Roles of FOXM1 in Non-Malignant Diseases. Zhenwang Zhang, et al. Biomolecules. 2023 May;13(5). PMC10216727, F2
Text mining of the figure suggests these Homo sapiens genes: FGF2, STAT3, OTUB1, ACTA2, SMAD3, CCND1, CCNB1, PLK1, TNF, ZEB1, MMP2

Caption: Role and function of FOXM1 in pulmonary fibrosis. Bleomyclin, TGF-β, and/or LPS contribute to the development of pulmonary fibrosis by activating cell receptors and further activating FOXM1-related signaling pathways
